A drug

Efficacy:
- Anticoagulant, Thrombolytic, Tissue plasminogen activator (t-PA)

Class:
- Blood modifier agent
- DG01950  Antithrombotic agent
- DG01707  Fibrinolytic
- DG01664  Tissue plasminogen activator (t-PA)

This drug is Nateplase (INN).
KEGG drug D08256
Also called: Milyzer (TN); Tepase (TN)

Classification:
- Drug groups > Blood modifier agent > DG01950  Antithrombotic agent > DG01707  Fibrinolytic > DG01664  Tissue plasminogen activator (t-PA)

Comment:
- tissue plasminogen activator (t-PA) [EC:3.4.21.68]

Cross-references:
- CAS: 159445-63-3
- PubChem: 96024944
